Pathway figure: 1-deoxy-d-xylulose-5-phosphate (DOXP) pathway to biosynthesize isopentenyl diphosphate and dimethylallyl diphosphate in Apicomplexan parasites
Paper: Synthesis and Biological Evaluation of 1-Alkylaminomethyl-1,1-Bisphosphonic Acids against Trypanosoma cruzi and Toxoplasma gondii. Tamila Galaka, et al. Bioorg Med Chem. ;27(16):3663-3673. PMC6660996, SF2
Automatic matches of the figure's words to Homo sapiens gene names (unchecked): OFCC1, SCDP1, CTSL, NLN, MATN1, ECD, SEM1, CUX1, NPPA

Caption: The 1-deoxy-d-xylulose-5-phosphate (DOXP) pathway to biosynthesize isopentenyl diphosphate and dimethylallyl diphosphate in Apicomplexan parasites.
